ferric chloride
Phoxinus keumkang, Comparative Toxicogenomics Database, MeSH C024555

Ferric chloride results in increased expression of mRNA:
- HPXA (PMID 29542267)
